Pathway figure: Comparison of the biosynthesis and accumulation of metabolites between Citrus samples
Paper: Chemotaxonomic Classification Applied to the Identification of Two Closely-Related Citrus TCMs Using UPLC-Q-TOF-MS-Based Metabolomics. Si-Yu Zhao, et al. Molecules. 2017 Oct;22(10):1721. PMC6151587, Figure 7

Caption: Comparison of the biosynthesis and accumulation of metabolites between Citrus samples. A simplified polyphenol biosynthetic pathway, starting from phenylalanine, was constructed on the basis of ‘omics’ data from previous studies on Citrus. The PB test was performed to investigate which factors significantly affected the different markers and is shown in . Abbreviations for the main enzymes: CHS, chalcone synthase; CHI, chalcone isomerase; C2′H, cis-coumaroyl CoA 20-hydroxylase; C4H, cinnamate-4-hydroxylase; 4CL, 4-coumarate CoA ligase; F3H, flavanone 3-hydroxylase; FNS, flavone synthase; MS, marmesin synthase; PAL, phenylalanine ammonia lyase; PT, prenyltransferase; PS, psoralen synthase; BG18, beta-glucosidase 18; UGP, UDP-glucosyl transferase; AA8′H, abscisic acid 8′ hydroxylase; LDRLH, limonoid D-ring lactone hydrolase; LUGT, limonin UDP-glycosyl transferase. Compounds in grey are unidentified.
